Possible Homo sapiens genes, matched automatically to the figure's text: CCL2, ASL, IL4, OAT

Caption: Major cellular arginine metabolic routes and regulatory mechanisms. The aminoacid arginine is transported to the cell by CAT transporters or synthesized from citrulline. Intracellular arginine can either be metabolized by arginase I or II (ARGI or ARGII) to ornithine and urea (excreted out of the cell and of the body) or to NO and citrulline through iNOS catalysis, depending on iNOS/ARG ratio. ARGI expression and activity are regulated positively by anti-inflammatory and negatively via pro-inflammatory cytokines and NOHA, an intermediate in NO formation. In turn, iNOS activity is negatively regulated by agmatine, a decarboxylated product of arginine, and by anti-inflammatory cytokines, besides the positive pro-inflammatory and hypoxic stimulus. Preferential production of ornithine through ARG catalysis can either result in activation of the polyamines pathway (putrescine, spermidine, and spermine) or in ornithine shuttling to the mitochondria (where it might follow the pathway towards proline formation or be transformed in citrulline and shuttled back to the cytoplasm). Arginine antiported to the mitochondria will increase the ornithine pool after ARGII catalysis. When iNOS metabolizes arginine, the resulting products are citrulline and nitric oxide using BH4 as a co-factor. While NO might be transformed to peroxynitrite that may nytrosylate/nitrosate/nitrate key proteins to become pro-tumoral, citrulline formation will drive the ARG-NO recycling. Citrulline from UREA or ARG-NO cycles is converted to arginine-succinate (by ASS), which will result in arginine and fumarate (catalyzed by ASL). This last step represents a link with the Krebs cycle. Solid black lines with arrows indicate a positive effect, whereas solid lines with blunted ends specify an inhibitory effect. Dashed line indicates ornithine-citrulline antiport through mitochondrial membrane, whereas dotted line represents transportation of arginine into the mitochondria or transportation of P-5-C between cytoplasm and mitochondria. ASL, argininosuccinate lyase; ASS, argininosuccinate synthase; CPS-I, carbamoyl phosphate synthetase I; OAT, ornithine aminotransferase; ARG, arginase (type I and type II); ARG-NO cycle, arginine-nitric oxide cycle where iNOS is primarily involved in arginine metabolism; ADC, arginine decarboxylase; ODC, ornithine decarboxylase; OTC, ornithine transcarbamylase; iNOS, inducible nitric oxide synthase; L-HydroxyArg, L-hydroxyarginine; NO, nitric oxide; P-5-C, pyrroline-5-carboxylate; P5CR, pyrroline-5-carboxylate reductase; CAT1-3, cationic amino acid transporters (CAT1 is found in epithelial cells and CAT2 in macrophages); CCL2, Chemokine (C-C motif) ligand 2 or monocyte-chemoattractant protein 1; HIF1α, hypoxia-inducible factor 1 α; NFκB, nuclear factor κB; ORNT1, mitochondrial ornithine: citrulline antiporter; BH4, tetrahydrobiopterin; DCAM, decarboxylated 5-adenonosylmethionine; Glu, glutamate; MTA, methylthioadenosine; NOHA, N-hydroxy-L-arginine; α-KG, α-ketoglutamate; p53, tumor protein 53; Ras, Ras oncogene; COX-2, cyclooxygenase 2; PTEN, phosphatase and tensin homolog; UREA cycle, urea cycle where ARGI is primarily involved in arginine metabolism.
Paper: Arginine and Arginases Modulate Metabolism, Tumor Microenvironment and Prostate Cancer Progression. Andreia Matos, et al. Nutrients. 2021 Dec;13(12):4503. PMC8704013, F1
Pathway figure: Arginine and Arginases Modulate Metabolism, Tumor Microenvironment and Prostate Cancer Progression
